Automatic matches of the figure's words to Homo sapiens gene names (unchecked): WAS, MICE, TLR4

Caption: Experimental flowchart. NS, normal saline; PTZ, pentetrazol; H&E, hematoxylin and eosin; RT-qPCR, real-time quantitative polymerase chain reaction; TLR4, toll-like receptor 4; NF-κB, nuclear factor kappa beta, TNF-α, tumor necrosis factor-α.
Paper: TAK-242 ameliorates epileptic symptoms in mice by inhibiting the TLR4/NF-κB signaling pathway. Jibo Dong, et al. Ann Transl Med. 2022 Jul;10(14):795. PMC9372658, F1
Pathway figure: TAK-242 ameliorates epileptic symptoms in mice by inhibiting the TLR4/NFKB signaling pathway
